Reaction: glutathione (MNXM490899) + 12-oxo-leukotriene B4 (MNXM6635) = 12-oxo-c-LTB3 (MNXM729333)
Mass and charge balanced.
Compounds:
- glutathione (MNXM490899; chebi:57925), C10H16N3O6S, charge -1, SMILES [NH3+][C@@H](CCC(=O)N[C@@H](CS)C(=O)NCC(=O)[O-])C(=O)[O-]
- 12-oxo-leukotriene B4 (MNXM6635; chebi:133309), C20H29O4, charge -1, SMILES CCCCC/C=C\CC(=O)/C=C/C=C/C=C\[C@@H](O)CCCC(=O)[O-]
- 12-oxo-c-LTB3 (MNXM729333; biggM:CE5531), C30H45N3O10S, charge -2, SMILES CCCCC/C=C\CC(=O)C/C=C/C=C/[C@H](SC[C@@H]([NH+]=C([O-])CC[C@@H]([NH3+])C(=O)[O-])C([O-])=[NH+]CC(=O)[O-])[C@H](O)CCCC(=O)[O-]

The same reaction in each source database:
- BiGG: 12-oxo-c-LTB3 = Reduced glutathione + 12-oxo-leukotriene B4
- BiGG: 12-oxo-c-LTB3 = 12-oxo-leukotriene B4 + Reduced glutathione

Names: RE1818

Source identifiers: BiGG RE1818C, BiGG RE1818M, BiGG RE1818R, BiGG RE1818X
MetaNetX MNXR103551
